Organism: Histophilus somni (strain 129Pt) (Haemophilus somnus)

Sub-pathway: S-adenosyl-L-methionine from L-methionine
Step 1 of 1: S-adenosylmethionine synthase, gene metK (HS_1623), UniProt Q0I559, EC 2.5.1.6
  L-methionine + ATP + H2O = S-adenosyl-L-methionine + phosphate + diphosphate [RHEA:21080]
  Cofactors: Mg(2+), K(+)
  Location: Cytoplasm
  Evidence for the pathway: by sequence model

Pathway: S-adenosyl-L-methionine biosynthesis (amino-acid biosynthesis) in Histophilus somni (strain 129Pt) (Haemophilus somnus).
